malonyl-CoA:4-hydroxybenzoyl-[4-hydroxyphenylalkanoate synthase] malonyltransferase (4-hydroxyphenylalkanoate-forming)
KEGG reaction R11616

[Equation]
4-Hydroxybenzoyl-[acp] + 9 Malonyl-CoA + 18 NADPH + 18 H+ <=> 19-(4-Hydroxyphenyl)nonadecanoyl-[acp] + 9 CO2 + 9 CoA + 18 NADP+ + 9 H2O

[Compounds]
- H2O (C00001, H2O)
- NADPH (C00005, C21H30N7O17P3)
- NADP+ (C00006, C21H29N7O17P3)
- CoA (C00010, C21H36N7O16P3S)
- CO2 (C00011, CO2)
- H+ (C00080, H)
- Malonyl-CoA (C00083, C24H38N7O19P3S)
- 4-Hydroxybenzoyl-[acp] (C21505, C7H5O2SR)
- 19-(4-Hydroxyphenyl)nonadecanoyl-[acp] (C21507, C25H41O2SR)

[Enzymes]
- (4-hydroxyphenyl)alkanoate synthase (EC 2.3.1.261)

[Orthologs]
- 4-hydroxyphenylalkanoate synthase (pks1_15, K12430)

[Cross-references]
- RHEA: 50471
